Curated chemical-gene interactions, Comparative Toxicogenomics Database
Organism: Equus caballus

The compound results in decreased activity of protein:
- BCHE (PMID 235931)

Compound: Trichlorfon (MeSH D014236)
